Thyroxine
Mus musculus, Comparative Toxicogenomics Database, MeSH D013974

Thyroxine results in increased expression of mRNA:
- Dmp1, Fgf1, Fgf2, Htra1, Igf1, Mmp9, Phex, Por, Tnf (PMID 23935926)
- Dio1 (PMID 27420076)
- Pmp22 (PMID 29901742)

Thyroxine results in decreased expression of mRNA:
- Dio2, Thrb, Tshb (PMID 27420076)
- App (PMID 17199430)
- Dcn (PMID 23935926)

Thyroxine results in decreased expression of protein:
- Duox1, Duox2, Slc5a5 (PMID 17332529)
- App (PMID 17199430)

Thyroxine results in decreased cleavage of protein:
- App (PMID 17199430)

Thyroxine results in decreased activity of protein:
- Tshr (PMID 17332529)

Interactions in context:
- AHR affects the reaction [2,4,6-triphenyl-1-hexene results in increased abundance of Thyroxine] (PMID 18560529)
- 2,2',4,4'-tetrabromodiphenyl ether inhibits the reaction [Thyroxine results in increased expression of DIO1 mRNA] (PMID 27420076)
- 2,2',4,4'-tetrabromodiphenyl ether inhibits the reaction [Thyroxine results in decreased expression of DIO2 mRNA] (PMID 27420076)
- [2,2',4,4'-tetrabromodiphenyl ether co-treated with Thyroxine] results in increased expression of GH mRNA (PMID 27420076)
- NR1I3 protein affects the metabolism of Thyroxine (PMID 15004031)
- Thyroxine inhibits the reaction [Triclosan results in decreased expression of PPARG protein] (PMID 28973666)
- Thyroxine inhibits the reaction [Triclosan results in decreased expression of SLC2A4 protein] (PMID 28973666)
- SLC30A10 gene mutant form results in decreased chemical synthesis of Thyroxine (PMID 28860195)
- SULT4A1 protein results in increased metabolism of Thyroxine (PMID 12039030)
- Thyroxine inhibits the reaction [Phenytoin results in decreased expression of SYN1 mRNA] (PMID 27413119)
- Thyroxine inhibits the reaction [Phenytoin results in decreased expression of SYP mRNA] (PMID 27413119)
- TRPM7 gene mutant form results in decreased abundance of Thyroxine (PMID 30770447)

Effects on cell and tissue processes:
- Thyroxine inhibits the reaction [Phenytoin results in decreased cell migration], in Cerebellar Cortex, Neurons (PMID 27413119)
- [Phenobarbital results in increased negative regulation of thyroid hormone generation] which results in decreased secretion of Thyroxine, in Plasma (PMID 19760798)
- [tert-Butyl Alcohol results in increased negative regulation of thyroid hormone generation] which results in decreased secretion of Thyroxine, in Plasma (PMID 19760798)
- [Sulfasalazine results in decreased positive regulation of thyroid hormone generation] which results in decreased secretion of Thyroxine, in Serum (PMID 12587019)
- [Polychlorinated Biphenyls results in decreased thyroid hormone generation] which results in decreased abundance of Thyroxine, in Plasma (PMID 31026535)
- [bisphenol A affects thyroid hormone metabolic process] which results in decreased abundance of Thyroxine, in Serum (PMID 34314248)
- [Chlorpyrifos affects thyroid hormone metabolic process] which results in decreased abundance of Thyroxine, in Testis (PMID 34571837)
- [decamethrin affects thyroid hormone metabolic process] which results in decreased abundance of Thyroxine, in Serum (PMID 31683416)
- [Ethylenethiourea affects thyroid hormone metabolic process] which results in decreased abundance of Thyroxine, in Testis (PMID 34571837)
- [Rose Bengal affects thyroid hormone metabolic process] which results in decreased abundance of Thyroxine, in Serum (PMID 3172283)
- [sodium arsenate affects thyroid hormone metabolic process] which results in increased abundance of Thyroxine, in Blood (PMID 28813693)
- [sodium arsenite affects thyroid hormone metabolic process] which affects the abundance of Thyroxine, in Blood (PMID 28813693)
